beta-Ketoisocaproate (cpd02192) in ModelSEED biochemistry

formula C6H9O3, charge -1, mass 129.0; SMILES CC(C)C(=O)CC(=O)[O-]; InChIKey ZXLSKTZECNUVIS-UHFFFAOYSA-M

Synonyms: (R)-4-Methyl-3-oxopentanoate; 3-Oxo-4-methylpentanoate; 3-Oxo-4-methylpentanoic acid; 3-oxo-4-methylpentanoate; 4-Methyl-3-oxopentanoic acid; 4-methyl-3-oxopentanoate; beta-Ketoisocaproic acid; beta-oxo-4-methylcaproate

KEGG C03467; MetaCyc CPD-7030; ChEBI 62222

Formed in:
- H2O + NAD + L-beta-Leucine <=> NADH + NH3 + H+ + beta-Ketoisocaproate (rxn02783, EC 1.4.1.9)
- 2-Oxoglutarate + L-beta-Leucine <=> L-Glutamate + beta-Ketoisocaproate (rxn24380)
Consumed in:
- beta-Ketoisocaproate <=> Acetate + (R)-3-Methyl-2-oxobutanoate (rxn06845, EC 4.1.99.-)
- H2O + beta-Ketoisocaproate => Acetate + H+ + Isobutyrate (rxn24381)